Breast carcinoma cell lines
Organism: Homo sapiens
Source: UniProt tissue, tissue

Members (4):
DDR1, MIER1, NCEH1, ZNF202